Ppp1r17 (MGI:MGI:1333876)
GO-CAM causal activity model. Organism: Mus musculus.

Annotated activities:
- Ppp1r17 has protein phosphatase inhibitor activity [PMID 9920894]
- Ppp1r17 has protein serine/threonine phosphatase inhibitor activity [PMID 9920894]
Other statements:
- Ppp1r17 (located in cytosol) [PMID 9920894]